Organism: Homo sapiens

Ligands in cell-cell communication lists:
1. SLURP1 (Secreted Ly-6/uPAR-related protein 1): listed by CellChatDB (via LIANA), CellChatDB v2, OmniPath ligrecextra; SLURP signalling; secreted signaling; KEGG: hsa04080
2. SLURP2 (Secreted Ly-6/uPAR domain-containing protein 2): listed by CellChatDB (via LIANA), CellChatDB v2, OmniPath ligrecextra; SLURP signalling; secreted signaling; KEGG: hsa04080
3. Acetylcholine: listed by MEBOCOST, MetaLinksDB; metabolite receptor; metabolite activation
4. Ach (made or released through CHAT+SLC18A3): listed by NeuronChatDB; Neurotransmitter

Receptor: CHRNA6
Protein name: Neuronal acetylcholine receptor subunit alpha-6